A biotransformation pathway from the enviPath-PFAS-2025 package

Transformation steps:
1. C(COP(=O)(O)O)C(C(C(C(F)(F)F)(F)F)(F)F)(F)F => C(CO)C(C(C(C(F)(F)F)(F)F)(F)F)(F)F

Pathway: 4:2 monoPAP (enviPath, enviPath-PFAS-2025).